Cotinine
Mus musculus, Comparative Toxicogenomics Database, MeSH D003367

Effects on cell and tissue processes:
- [Tobacco Smoke Pollution results in decreased positive regulation of toxin transport] which results in increased abundance of Cotinine, in Serum (PMID 29501574)
- [Tobacco Smoke Pollution results in increased response to nicotine] which results in increased abundance of Cotinine, in Serum (PMID 27589885)
